A KEGG ortholog group

Functional classification:
* KEGG Orthology (KO) > Brite Hierarchies > Viral protein families > Viral proteins
* Viral proteins > dsDNA viruses > Poxviridae

This ortholog is Poxviridae DNA holliday junction resolvase.
KEGG ortholog K26534
Symbol: A22R
EC: 3.1.-.-

References:
* Garcia AD et al. Bacterial-type DNA holliday junction resolvases in eukaryotic viruses. Proc Natl Acad Sci U S A 97:8926-31 (2000) doi:10.1073/pnas.150238697
* Culyba MJ et al. DNA cleavage by the A22R resolvase of vaccinia virus. Virology 352:466-76 (2006) doi:10.1016/j.virol.2006.05.007
